Automatic matches of the figure's words to Homo sapiens gene names (unchecked): HK2, KCNA5, KIF2A, KLK2, HOOK2, TGFBR1, NR2C1, TNFRSF14, TMEFF2, TAS1R2, DEPDC7, TXNRD3, SERPINA4, ACTA1, PIK3CA, PIK3CB, PIK3CD, PIK3CG, PIK3R3, PIK3R4, PIK3R5, PIK3R6, PIK3R1, PIK3R2, GSK3A, GSK3B, PDK1, PDPK1, AKT1, AKT2, AKT3

Caption: Schematic summary of AE amelioration of renal fibrosis through inhibition of the PI3K/AKT/GSK3β signaling pathway
Paper: Aloe-emodin ameliorates chronic kidney disease fibrosis by inhibiting PI3K-mediated signaling pathway. Ming Chen, et al. Eur J Histochem. 2025 Jun 17;69(3). PMC12406115, F7
Pathway figure: Aloe-emodin ameliorates chronic kidney disease fibrosis by inhibiting PI3K-mediated signaling pathway
